Reaction: D-Tubocurarine <-> D-Tubocurarine (SABIO-RK)

Rattus norvegicus: enzyme, Slc22a1 (Q63089). Source: Electrogenic properties and substrate specificity of the polyspecific rat cation transporter rOCT1 (PMID 8955087).
  - D-Tubocurarine => D-Tubocurarine